L-proline biosynthesis in Limosilactobacillus reuteri subsp. reuteri (strain JCM 1112) (Lactobacillus reuteri)

Class: Amino-acid biosynthesis

Sub-pathway: L-glutamate 5-semialdehyde from L-glutamate
Step 2 of 2: Gamma-glutamyl phosphate reductase, gene proA (LAR_0334), UniProt B2G5W8, EC 1.2.1.41
  L-glutamate 5-semialdehyde + phosphate + NADP(+) = L-glutamyl 5-phosphate + NADPH + H(+) [RHEA:19541]
  Location: Cytoplasm
  Function: Catalyzes the NADPH-dependent reduction of L-glutamate 5-phosphate into L-glutamate 5-semialdehyde and phosphate. The product spontaneously undergoes cyclization to form 1-pyrroline-5-carboxylate.
  Evidence for the pathway: by sequence model
